lupanine biosynthesis

Source: MetaCyc pathway diagram

Processes:
1. 3 cadaverine + 4 pyruvate => H+ + 4 ala + 17-oxosparteine + 3 H2O
   catalysed by: 17-oxosparteine synthase [chloroplast]
2. 17-oxosparteine => lupanine
3. lupanine => 13-hydroxylupanine
4. (E)-2-methylcrotonoyl-CoA + 13-hydroxylupanine => 13-[(E)-2-methylcrotonoyl]oxylupanine + coenzyme A
   catalysed by: 13-hydroxylupanine O-tigloyltransferase (inhibited by N-ethylmaleimide, diethylpyrocarbonate, p-chloromercuriphenylsulfonate, p-chloromercuribenzoate, lupanine); 13-hydroxylupanine O-tigloyltransferase
5. H+ + lys => cadaverine + CO2
   catalysed by: DesA; lysine decarboxylase [chloroplast] (needs or is activated by PLP [chloroplast], Fe2+ [chloroplast]); LdcC (needs or is activated by PLP) (inhibited by pppGpp, ppGpp, spermidine, putrescine); Ldc (inhibited by DL -α-difluoromethyllysine, difluoromethylornithine); BibA; L-lysine decarboxylase; CadA (needs or is activated by PLP) (inhibited by 6-aminohexanoate, ppGpp)

Identifier: PWY-5468
